# Transferred to 1.3.98.1
EC 1.3.3.1
Class: Oxidoreductases > Acting on the CH-CH group of donors > With oxygen as acceptor

Comment
* Transferred entry: dihydroorotate oxidase. Now EC 1.3.98.1 [dihydroorotate dehydrogenase (fumarate)]

History
* EC 1.3.3.1 created 1961, deleted 2011
